Possible Homo sapiens genes, matched automatically to the figure's text: AKT3, AKT2, AKT1, WDTC1

Caption: An exemplary phosphorylation reaction of the Petri Nets. BAD-1 (p1), ATP (p2), P-BAD-1 (p3), ADP (p4) and P-AKT (p5) are places and phosphorylation reaction (t1) is a transition. A: the concentrations of model components at time point 0 (before transition fire); B: the concentrations of components in model at time point 1 (after transition fire).
Paper: Modeling of miRNA and Drug Action in the EGFR Signaling Pathway. Jian Li, et al. PLoS One. 2012;7(1):e30140. PMC3256223, Figure 7
Pathway figure: Modeling of miRNA and Drug Action in the EGFR Signaling Pathway
